1,25(OH)2D/VDR regulation of DNA damage repair (DDR) in keratinocytes
The Protective Role of Vitamin D Signaling in Non-Melanoma Skin Cancer. Daniel D. Bikle, et al. Cancers (Basel). 2013 Dec;5(4):1426-1438. PMC3875946, F2

1,25(OH)2D/VDR regulation of DNA damage repair (DDR) in keratinocytes. UVB causes DNA damage in the form of cyclobutane pyrimidine dimers (CPD) and pyrimidine(6,4)pyrimidone photoproducts (6,4PP). If these DNA lesions are not repaired mutations leading to cancer will result. This is the job of DDR, a multienzyme pathway regulated by VDR and 1,25(OH)2D.

Possible Homo sapiens genes, matched automatically to the figure's text: DDR1, DDR2, CPD, VDR
